MAPK9
Mus musculus, iPTMnet

Note: the organism is that of the substrates

Substrates (phosphorylation sites) (3):
- Pou5f1 (POU domain, class 5, transcription factor 1): S347 (UniProt); PMID 29153991
- Lsr (lipolysis stimulated lipoprotein receptor): S308 (UniProt); PMID 17242355
- Rxra (retinoid X receptor alpha): S265 (UniProt); S61 (UniProt); S75 (UniProt); T87 (UniProt); PMID 10383391
